Pathway figure: Ceramide synthesis
Paper: Quantifying 1-deoxydihydroceramides and 1-deoxyceramides in mouse nervous system tissue. Nicholas U. Schwartz, et al. Prostaglandins Other Lipid Mediat. ;141:40-48. PMC6467697, F1

Caption: Schematic of ceramide synthesis. Serine palmitoyltransferase is responsible for condensing palmitoyl-CoA and serine to generate 3-ketosphinganine, which undergoes further modification by a series of enzymes in the generation of de novo ceramide. Incorporation of alanine, which resembles serine but lacks a hydroxyl group, results in the formation of a 1-deoxy-3-ketosphinganine. Despite lacking the 1-hydroxyl at the end of the sphingoid chain, this species is presumably able to undergo modification by other enzymes in the de novo pathway of ceramide genesis to create 1-deoxydhCer and 1-deoxyCer.
